O-phosphoserine--tRNA ligase
Rhea reaction RHEA:25678

Enzyme classification: EC 6.1.1.27, O-phosphoserine--tRNA ligase
Equation: tRNA(Cys) + O-phospho-L-serine + ATP = O-phospho-L-seryl-tRNA(Cys) + AMP + diphosphate
Left side:
- tRNA(Cys): GENERIC:9661; reactive part AMP 3'-end residue (CHEBI:78442)
- O-phospho-L-serine [O-phosphonato-L-serine(2−)]: CHEBI:57524; formula C3H6NO6P, charge -2; SMILES [NH3+][C@@H](COP(=O)([O-])[O-])C(=O)[O-]
- ATP [ATP(4−)]: CHEBI:30616; formula C10H12N5O13P3, charge -4; SMILES Nc1ncnc2c1ncn2[C@@H]1O[C@H](COP(=O)([O-])OP(=O)([O-])OP(=O)([O-])[O-])[C@@H](O)[C@H]1O
Right side:
- O-phospho-L-seryl-tRNA(Cys): GENERIC:9719; reactive part 3'-(O-phosphonato-L-seryl)adenylyl group (CHEBI:78551)
- AMP [adenosine 5'-monophosphate(2−)]: CHEBI:456215; formula C10H12N5O7P, charge -2; SMILES Nc1ncnc2c1ncn2[C@@H]1O[C@H](COP(=O)([O-])[O-])[C@@H](O)[C@H]1O
- diphosphate [diphosphate(3−)]: CHEBI:33019; formula HO7P2, charge -3; SMILES O=P([O-])([O-])OP(=O)([O-])O
Reaction SMILES (left to right): *P(=O)([O-])OC[C@H]1O[C@@H](N2C=NC3=C(N)N=CN=C32)[C@H](O)[C@@H]1O.[NH3+][C@@H](COP(=O)([O-])[O-])C(=O)[O-].NC1=NC=NC2=C1N=CN2[C@@H]1O[C@H](COP(=O)([O-])OP(=O)([O-])OP(=O)([O-])[O-])[C@@H](O)[C@H]1O>>*P(=O)([O-])OC[C@H]1O[C@@H](N2C=NC3=C2N=CN=C3N)[C@H](O)[C@@H]1OC(=O)[C@@H]([NH3+])COP(=O)([O-])[O-].NC1=NC=NC2=C1N=CN2[C@@H]1O[C@H](COP(=O)([O-])[O-])[C@@H](O)[C@H]1O.O=P([O-])([O-])OP(=O)([O-])O
Status: approved, chemically balanced.
Gene Ontology function: GO:0043816 phosphoserine-tRNA(Cys) ligase activity
Cross-references: MetaCyc RXN-10718; KEGG R08576

Enzymes curated in Swiss-Prot (21 proteins, 21 organisms):
- Archaeoglobus fulgidus (strain ATCC 49558 / DSM 4304 / JCM 9628 / NBRC 100126 / VC-16): sepS, O-phosphoserine--tRNA(Cys) ligase (O30126)
- Methanocaldococcus jannaschii (strain ATCC 43067 / DSM 2661 / JAL-1 / JCM 10045 / NBRC 100440) (Methanococcus jannaschii): sepS, O-phosphoserine--tRNA(Cys) ligase (Q59054)
- Methanocella arvoryzae (strain DSM 22066 / NBRC 105507 / MRE50): sepS, O-phosphoserine--tRNA(Cys) ligase (Q0W0T4; by sequence model)
- Methanococcoides burtonii (strain DSM 6242 / NBRC 107633 / OCM 468 / ACE-M): sepS, O-phosphoserine--tRNA(Cys) ligase (Q12XG0; by sequence model)
- Methanococcus aeolicus (strain ATCC BAA-1280 / DSM 17508 / OCM 812 / Nankai-3): sepS, O-phosphoserine--tRNA(Cys) ligase (A6UVW6; by sequence model)
- Methanococcus maripaludis (strain C5 / ATCC BAA-1333): sepS, O-phosphoserine--tRNA(Cys) ligase (A4FYB1; by sequence model)
- Methanococcus maripaludis (strain C6 / ATCC BAA-1332): sepS, O-phosphoserine--tRNA(Cys) ligase (A9A794; by sequence model)
- Methanococcus maripaludis (strain C7 / ATCC BAA-1331): sepS, O-phosphoserine--tRNA(Cys) ligase (A6VJZ5; by sequence model)
- Methanococcus maripaludis (strain DSM 14266 / JCM 13030 / NBRC 101832 / S2 / LL): sepS, O-phosphoserine--tRNA(Cys) ligase (Q6LZE1; by sequence model)
- Methanococcus vannielii (strain ATCC 35089 / DSM 1224 / JCM 13029 / OCM 148 / SB): sepS, O-phosphoserine--tRNA(Cys) ligase (A6USJ0; by sequence model)
- Methanocorpusculum labreanum (strain ATCC 43576 / DSM 4855 / Z): sepS, O-phosphoserine--tRNA(Cys) ligase (A2SQV5; by sequence model)
- Methanoculleus marisnigri (strain ATCC 35101 / DSM 1498 / JR1): sepS, O-phosphoserine--tRNA(Cys) ligase (A3CXN8; by sequence model)
- Methanopyrus kandleri (strain AV19 / DSM 6324 / JCM 9639 / NBRC 100938): sepS, O-phosphoserine--tRNA(Cys) ligase (Q8TY66; by sequence model)
- Methanoregula boonei (strain DSM 21154 / JCM 14090 / 6A8): sepS, O-phosphoserine--tRNA(Cys) ligase (A7I4Y4; by sequence model)
- Methanosarcina acetivorans (strain ATCC 35395 / DSM 2834 / JCM 12185 / C2A): sepS, O-phosphoserine--tRNA(Cys) ligase (Q8TUH7; by sequence model)
- Methanosarcina barkeri (strain Fusaro / DSM 804): sepS, O-phosphoserine--tRNA(Cys) ligase (Q46D71; by sequence model)
- Methanosarcina mazei (strain ATCC BAA-159 / DSM 3647 / Goe1 / Go1 / JCM 11833 / OCM 88) (Methanosarcina frisia): sepS, O-phosphoserine--tRNA(Cys) ligase (Q8PX39; by sequence model)
- Methanosphaerula palustris (strain ATCC BAA-1556 / DSM 19958 / E1-9c): sepS, O-phosphoserine--tRNA(Cys) ligase (B8GJL9; by sequence model)
- Methanospirillum hungatei JF-1 (strain ATCC 27890 / DSM 864 / NBRC 100397 / JF-1): sepS, O-phosphoserine--tRNA(Cys) ligase (Q2FSR2; by sequence model)
- Methanothermobacter thermautotrophicus (strain ATCC 29096 / DSM 1053 / JCM 10044 / NBRC 100330 / Delta H) (Methanobacterium thermoautotrophicum): sepS, O-phosphoserine--tRNA(Cys) ligase (O27545; by sequence model)
- Methanothrix thermoacetophila (strain DSM 6194 / JCM 14653 / NBRC 101360 / PT) (Methanosaeta thermophila): sepS, O-phosphoserine--tRNA(Cys) ligase (A0B632; by sequence model)

Literature: PMID:18559341, PMID:17351629
